Curated chemical-gene interactions, Comparative Toxicogenomics Database
Organism: Mus musculus

The compound results in increased expression of protein:
- Havcr1 (PMID 22940726)

Interactions in context:
- CSDE1 affects the reaction [the compound results in increased expression of HAVCR1 protein] (PMID 22940726)
- DNAJC5B affects the reaction [the compound results in increased expression of HAVCR1 protein] (PMID 22940726)
- EIF2AK2 affects the reaction [the compound results in increased expression of HAVCR1 protein] (PMID 22940726)
- EIF4B affects the reaction [the compound results in increased expression of HAVCR1 protein] (PMID 22940726)
- MTFR1 affects the reaction [the compound results in increased expression of HAVCR1 protein] (PMID 22940726)
- NR1H5 affects the reaction [the compound results in increased expression of HAVCR1 protein] (PMID 22940726)
- PCSK5 affects the reaction [the compound results in increased expression of HAVCR1 protein] (PMID 22940726)
- PDE7A affects the reaction [the compound results in increased expression of HAVCR1 protein] (PMID 22940726)
- PIP5K1A affects the reaction [the compound results in increased expression of HAVCR1 protein] (PMID 22940726)
- SOAT2 affects the reaction [the compound results in increased expression of HAVCR1 protein] (PMID 22940726)
- SPTLC1 affects the reaction [the compound results in increased expression of HAVCR1 protein] (PMID 22940726)
- ZFP740 affects the reaction [the compound results in increased expression of HAVCR1 protein] (PMID 22940726)

Compound: pafuramidine (MeSH C458513)
